Receptor: CD9
Organism: Homo sapiens
Protein name: CD9 antigen

Ligands in cell-cell communication lists:
- HBEGF (Proheparin-binding EGF-like growth factor): listed by CellTalkDB, Cellinker (via LIANA), ConnectomeDB2025, EMBRACE (via LIANA), LIANA consensus, LRdb, NicheNet v2, OmniPath ligrecextra, Ramilowski 2015, connectomeDB2020, iTALK; secreted ligand; literature supported; growth factor; PMID 11735113, 8194524, 1939101, 11846885
- ADAM2 (Disintegrin and metalloproteinase domain-containing protein 2): listed by Baccin 2019 (via LIANA), CellTalkDB, ConnectomeDB2025, LIANA consensus, LRdb, NicheNet v2, OmniPath ligrecextra, Ramilowski 2015, iTALK; inferred from the human pair; literature supported; PMID 10518536, 16189514
- IL16 (Pro-interleukin-16): listed by ConnectomeDB2025, ICELLNET (via LIANA), ICELLNET v2, LIANA consensus, NicheNet v2; Cytokine; PMID 29884309, 16144798
- IZUMO1 (Izumo sperm-egg fusion protein 1): listed by CellTalkDB, HPMR (via LIANA), LIANA consensus, NicheNet v2; PMID 30517645
- L1CAM (Neural cell adhesion molecule L1): listed by Baccin 2019 (via LIANA), LIANA consensus, NicheNet v2, connectomeDB2020; plasma membrane; secreted ligand; PMID 8838570
- CD40LG (CD40 ligand): listed by Cellinker (via LIANA), LIANA consensus
- HLA-DRA (HLA class II histocompatibility antigen, DR alpha chain): listed by Cellinker (via LIANA), NicheNet v2
- ADAM17 (Disintegrin and metalloproteinase domain-containing protein 17): listed by ConnectomeDB2025; PMID 21365281
- ITGA4 (Integrin alpha-4): listed by Cellinker (via LIANA)
- ITGA5 (Integrin alpha-5): listed by Cellinker (via LIANA)
- ITGA6 (Integrin alpha-6): listed by Cellinker (via LIANA)